TPS-CIN, 1,8-cineole synthase (Arabidopsis thaliana)

Lipid-related gene in the LIPID MAPS Proteome Database (LMP009635). Gene ID 822175. UniProt P0DI77, F4JA62.

Synonyms: 8-cineole; ATTPS-CIN; terpene synthase-like sequence-1; TPS-CIN
Summary: Encodes the monoterpene 1,8-cineole synthase, atTPS-Cin. This polypeptide was also shown to synthesize other monoterpenes albeit in minor quantities. The same polypeptide is encoded at two different loci, the result of gene duplication: at3g25820 and at3g25830.
GO function: magnesium ion binding (IEA); terpene synthase activity (IEA)
Domains: Isoprenoid synthase domain; Terpene synthase, metal-binding domain; Terpene synthase, N-terminal domain; Terpenoid cyclases/protein prenyltransferase alpha-alpha toroid